Pathway figure: Mapping the Polar Neuro-Interactome of Garcinia mangostana Against the AD-PD-ALS Nexus
Paper: Mapping the Polar Neuro-Interactome of Garcinia mangostana Against the AD-PD-ALS Nexus. Rahni Hossain, et al. Life (Basel). 2026 Apr;16(4). PMC13117457, F8
Possible Homo sapiens genes, matched automatically to the figure's text: PLAT, ESR2, TEK, TNNI3, MAOB, MMP14, MMP2, DNMT1, PRKCE, NR3C1, IMPDH2, NCSTN, PIK3CA, ASAH1, ADA, ABCC1, PSEN2, NFKB1, TYK2, HDAC1, BLM, FGFR1, RELA, MMP9, FAAH, TRPV1, SRC, SIRT1, TNF, CXCR2, AURKA, GABRA1, PNP, CA9, PTPN1, BCL2, PSEN1, HTR2A, AGTR1, KDR, GSK3B, PLA2G7, ALDH2, MPO, MAP2K1, TBXAS1, EIF2AK3, SLC6A2, CSNK2A1, KIF11, MMP7, STAT1, ACHE, FKBP1A, LRRK2, MAP3K5, TERT, KCNH2, VEGFA, MMP1, HDAC2, CHRNA4, BRD4, TLR7, ALOX5, CDK1, CYP19A1, FASN, GABRB3, COMT, PIM1, CTNNB1, HSP90AA1, GABRG2, CTSD, ERBB4, CREBBP, IGF1R, ESRRB, ESR1, AHCY, CYP1B1, HIF1A, CSNK1D, KIT, JAK1, CDK5, MAPT, PTGS2, ERBB2, HDAC3, EGFR, AR, JAK3, PRKCQ, MCL1, IDH1, CA1, HDAC6, PTGS1, MIF, ABCG2, PPARG, PLAU, RPS6KB1, CSNK1E, XDH, FLT1, HMGCR, APP, MAOA, PARP1, TNNT2, JAK2, HSP90B1, TPTEP2-CSNK1E

Caption: Integrated compound–gene–pathway network of GMPE, showing multi-component, multi-target, and multi-pathway interactions, bioactive compounds (orange), target genes (blue), and enriched signaling pathways (pink)
